Pseudoephedrine sulfate (USP)
KEGG drug D05649
Also called: Afrinol (TN)

[Properties]
  Formula: (C10H15NO)2. H2SO4
  Exact mass: 428.1981
  Mol weight: 428.54

[Efficacy]
  Vasoconstrictor, Adrenergic receptor agonist

[Targets]
  ADRA1
  ADRA2
  ADRB

[Pathways of the targets]
  Neuroactive ligand-receptor interaction (hsa04080)
  Vascular smooth muscle contraction (hsa04270)

[Class]
  Cardiovascular agent
  DG01456  Adrenergic receptor agonist

[Classification]
  Anatomical Therapeutic Chemical (ATC) classification > R RESPIRATORY SYSTEM > R01 NASAL PREPARATIONS > R01B NASAL DECONGESTANTS FOR SYSTEMIC USE > R01BA Sympathomimetics > R01BA02 Pseudoephedrine
  Risk category of Japanese OTC drugs > Designated second-class OTC drugs > Inorganic and organic chemicals > Pseudoephedrine
  Risk category of Japanese OTC drugs > Second-class OTC drugs > Inorganic and organic chemicals > Pseudoephedrine
  Drug groups > Cardiovascular agent > DG01456  Adrenergic receptor agonist > DG01042  Pseudoephedrine
  Target-based classification of drugs > G Protein-coupled receptors > Rhodopsin family > Adrenaline > ADRA1
  Target-based classification of drugs > G Protein-coupled receptors > Rhodopsin family > Adrenaline > ADRA2
  Target-based classification of drugs > G Protein-coupled receptors > Rhodopsin family > Adrenaline > ADRB
  Rx-to-OTC switch list in the USA [br08315.html]

[Comment]
  ATC code: R01BA02
  Chemical structure group: DG01042
  Product (mixture): D10850<US> D11647<US>

[Cross-references]
  CAS: 7460-12-0
  PubChem: 47207311
  LigandBox: D05649
  NIKKAJI: J244.751G
